EC 2.7.1.90, diphosphate---fructose-6-phosphate 1-phosphotransferase (SABIO-RK enzyme)
Other names: diphosphate:D-fructose-6-phosphate 1-phosphotransferase; 6-phosphofructokinase (pyrophosphate); pyrophosphate-fructose 6-phosphate 1-phosphotransferase; inorganic pyrophosphate-dependent phosphofructokinase; inorganic pyrophosphate-phosphofructokinase; pyrophosphate-dependent phosphofructo-1-kinase; pyrophosphate-fructose 6-phosphate phosphotransferase
Class: Transferases > Transferring phosphorous-containing groups > Phosphotransferases with an alcohol group as acceptor

Reactions measured:
- beta-D-Fructose 6-phosphate + Diphosphate <-> beta-D-Fructose 1,6-bisphosphate + Phosphate
- Diphosphate + D-Fructose 6-phosphate <-> Phosphate + D-Fructose 1,6-bisphosphate
- D-Fructose 6-phosphate + Triphosphate <-> Diphosphate + D-Fructose 1,6-bisphosphate
- D-Fructose 6-phosphate + Polyphosphate <-> D-Fructose 1,6-bisphosphate + Polyphosphate
- Diphosphate + Fructose 6-phosphate <-> Phosphate + Fructose 1,6-bisphosphate